Text mining of the figure suggests these Homo sapiens genes: E2F1, APAF1, MDM2, ATR, ATM
Text mining of the figure suggests these Mus musculus genes: E2f1, Apaf1, Mdm2, Atr, Atm

Caption: Mechanisms of E2F1-induced apoptosis. E2F1 promotes apoptosis via the tumour suppressor p53 and independent of p53. In the p53-dependent pathway, E2F1 activates ARF, which in turn stabilizes p53 by alleviating its proteosome degradation through Mdm2. ARF negatively regulates E2F1 in a feedback loop mechanism. In response to DNA damage E2F1 is stabilized through phosphorylation by ATM/ATR and Chk2 kinases (Chk2 also stabilizes p53 by phosphorylation). In addition, E2F1 interacts directly with p53 via the cyclin A binding domain, thereby inducing p53-mediated apoptosis. Alternatively, p53-independent apoptosis by E2F1 occurs via direct up-regulation of genes including p73 and Apaf-1. The assembly of Apaf1 with cytochrome c released from the mitochondria leads to formation of the apoptosome that catalyzes Caspase-9, and successive initiation of proapoptotic effector caspases including Caspase-3.
Paper: E2F1 death pathways as targets for cancer therapy. B M Pützer. J Cell Mol Med. 2007 Mar;11(2):239-251. PMC3822825, F2
Pathway figure: E2F1-induced apoptosis
